Carbon Disulfide
Mus musculus, Comparative Toxicogenomics Database, MeSH D002246

Carbon Disulfide results in decreased expression of mRNA:
- Atg5, Becn1, Map1lc3b (PMID 31369747)
- Tgfb1, Vegfa (PMID 31468960)
- Bcl2 (PMID 24080331)
- Itgb3 (PMID 24025711)
- Mtor (PMID 30521784)

Carbon Disulfide results in decreased expression of protein:
- Atg5, Becn1, Map1lc3b (PMID 31369747)
- Bcl2 (PMID 24080331)
- Itgb3 (PMID 24025711)
- Mtor (PMID 30521784)
- Vegfa (PMID 31468960)

Carbon Disulfide results in increased expression of mRNA:
- Bax, Casp3 (PMID 24080331)
- Il12b, Il6 (PMID 31468960)
- Sqstm1 (PMID 31369747)

Carbon Disulfide results in increased expression of protein:
- Bax, Casp3 (PMID 24080331)
- Il6 (PMID 31468960)
- Sqstm1 (PMID 31369747)

Carbon Disulfide results in decreased expression of protein modified form:
- Mtor (PMID 30521784)

Interactions in context:
- N-carbamylglutamate inhibits the reaction [Carbon Disulfide results in decreased expression of ATG5 mRNA] (PMID 31369747)
- N-carbamylglutamate inhibits the reaction [Carbon Disulfide results in decreased expression of BECN1 mRNA] (PMID 31369747)
- N-carbamylglutamate inhibits the reaction [Carbon Disulfide results in decreased expression of BECN1 protein] (PMID 31369747)
- N-carbamylglutamate inhibits the reaction [Carbon Disulfide results in decreased expression of MAP1LC3B mRNA] (PMID 31369747)
- N-carbamylglutamate inhibits the reaction [Carbon Disulfide results in decreased expression of MAP1LC3B protein] (PMID 31369747)
- Carbamoyl Phosphate Synthetase I Activators inhibits the reaction [Carbon Disulfide results in decreased expression of MTOR protein] (PMID 30521784)
- N-carbamylglutamate inhibits the reaction [Carbon Disulfide results in increased expression of SQSTM1 mRNA] (PMID 31369747)
- N-carbamylglutamate inhibits the reaction [Carbon Disulfide results in increased expression of SQSTM1 protein] (PMID 31369747)

Effects on cell and tissue processes:
- Carbamoyl Phosphate Synthetase I Activators inhibits the reaction [Carbon Disulfide results in decreased activation of protein kinase B activity], in Uterus (PMID 30521784)
- Carbon Disulfide results in decreased activation of protein kinase B activity, in Uterus (PMID 30521784)
- Carbamoyl Phosphate Synthetase I Activators inhibits the reaction [Carbon Disulfide results in increased AMP-activated protein kinase activity], in Uterus (PMID 30521784)
- Carbon Disulfide results in increased AMP-activated protein kinase activity, in Uterus (PMID 30521784)
- Carbon Disulfide results in increased apoptotic process, in Endometrium, Cells (PMID 24080331)
- Carbon Disulfide results in decreased embryo implantation, in Uterus (PMID 24025711, 31369747)
- N-carbamylglutamate inhibits the reaction [Carbon Disulfide results in decreased embryo implantation], in Uterus (PMID 31369747)
- Carbon Disulfide results in increased macrophage activation, in Uterus, Endometrium (PMID 31468960)
